Oxidized-hydrogenase-3 (cpd27760) in ModelSEED biochemistry

formula C3H6FeN2NiOR4S4, charge 6; SMILES *[SH]~[Ni+3]1(~[SH]*)[S](*)~[Fe+2](~[CH]#N)(~[CH]#N)(~[CH]#[O+])~[SH]1*

MetaCyc Oxidized-hydrogenase-3

Formed in:
- 7 H+ + Reduced-hydrogenase-3 <=> H2 + Oxidized-hydrogenase-3 (rxn22735)
Consumed in:
- Formate + Oxidized-hydrogenase-3 <=> CO2 + 6 H+ + Reduced-hydrogenase-3 (rxn22734, EC 1.1.7.-)